Possible Homo sapiens genes, matched automatically to the figure's text: DCLK1, ADGRL1, CLU, AKR1C4, GZMB, POLR3K, CSHL1, RBPJ, SMPX

Caption: General view of the NSP: once a ligand of the DSL family in the signal sending cell interacts with the Notch receptor of the signal receiving cell, NICD is released by proteolysis and translocated to the nucleus activating the pathway for a positive gene regulation together with CSL proteins, Mastermind (Mam) protein and histone acetyltransferases (HATs). Otherwise NSP is repressed by “default repression” complexes structured by Hairless (H) protein and C-terminal binding protein (CtBP) and Groucho (Gro) co-repressors
Paper: The CSL proteins, versatile transcription factors and context dependent corepressors of the notch signaling pathway. Humberto Contreras-Cornejo, et al. Cell Div. 2016;11:12. PMC5037638, F1
Pathway figure: The CSL proteins, versatile transcription factors and context dependent corepressors of the notch signaling pathway
